EC 4.3.1.24: phenylalanine ammonia-lyase (BRENDA) (part 5 of 7)
Reaction: L-phenylalanine = trans-cinnamate + NH3

Gao, J.; Zhang, S.; Cai, F.; Zheng, X.; Lin, N.; Qin, X.; Ou, Y.; Gu, X.; Zhu, X.; Xu, Y.; Chen, F. Characterization, and expression profile of a phenylalanine ammonia lyase gene from Jatropha curcas L. (2012), Mol. Biol. Rep., 39, 3443-3452.
Organisms: Jatropha curcas
Protein: Q0GA81
Substrates and products: L-Phe -> (E)-cinnamate + NH3; L-Tyr -> (2E)-4-hydroxycinnamate + NH3
KM: 0.125 mM for L-Phe (pH 8.7, 37°C); 1.31 mM for L-Tyr (pH 8.7, 37°C)
kcat: 0.11 s-1 for L-Tyr (pH 8.7, 37°C); 1.73 s-1 for L-Phe (pH 8.7, 37°C)
kcat/KM: 0.08 mM-1 s-1 for L-Tyr (pH 8.7, 37°C); 13.8 mM-1 s-1 for L-Phe (pH 8.7, 37°C)
Expression: up-regulated (expression is induced by treatment with abscisic acid, gibberellin GA3, high and low temperature)
Source tissue: flower (highest expression); leaf (expression in all tissues tested, most highly in flowers, followed by stem and leaf, and lowest in root and seed); root (expression in all tissues tested, most highly in flowers, followed by stem and leaf, and lowest in root and seed); seed (expression in all tissues tested, most highly in flowers, followed by stem and leaf, and lowest in root and seed); stem (expression in all tissues tested, most highly in flowers, followed by stem and leaf, and lowest in root and seed)
Subunits: x * 77300, calculated
Molecular weight: 77300 Da (x * 77300, calculated)
pH optimum: 8.7
Temperature optimum: 60 °C
pI: 6.2 (calculated)
Cloning: expression in Escherichia coli
Names used: PAL1

Hsieh, L.S.; Ma, G.J.; Yang, C.C.; Lee, P.D. Cloning, expression, site-directed mutagenesis and immunolocalization of phenylalanine ammonia-lyase in Bambusa oldhamii (2010), Phytochemistry, 71, 1999-2009.
Organisms: Bambusa oldhamii
Protein: PAL2 (C0LL35), PAL4 (D5KS97), PAL1 (Q6ST23) (PAL2 (C0LL35): isoform PAL2; PAL4 (D5KS97): isoform PAL4)
Substrates and products: L-Phe -> (E)-cinnamate + NH3; L-Tyr -> (2E)-4-hydroxycinnamate + NH3 (poor substrate); L-Tyr -> p-coumarate + NH3; no substrate: L-Tyr
KM: 0.097 mM for L-Tyr (pH 8.5, 37°C); 0.23 mM for L-Phe (wild-type, pH 8.5, 37°C); 0.333 mM for L-Phe (wild-type, pH 8.5, 37°C); 0.335 mM for L-Tyr (mutant F134H, pH 8.5, 37°C); 0.993 mM for L-Tyr (wild-type, pH 8.5, 37°C); 2.07 mM for L-Phe (pH 8.5, 37°C); 2.288 mM for L-Phe (mutant F134H, pH 8.5, 37°C); 4.22 mM for L-Phe (mutant F134H, pH 8.5, 37°C)
kcat: 0.03 s-1 for L-Tyr (wild-type, pH 8.5, 37°C); 0.1 s-1 for L-Tyr (mutant F134H, pH 8.5, 37°C); 0.54 s-1 for L-Tyr (pH 8.5, 37°C); 7.8 s-1 for L-Phe (mutant F134H, pH 8.5, 37°C); 16.3 s-1 for L-Phe (wild-type, pH 8.5, 37°C); 16.32 s-1 for L-Phe (pH 8.5, 37°C); 19.2 s-1 for L-Phe (mutant F134H, pH 8.5, 37°C); 21.3 s-1 for L-Phe (wild-type, pH 8.5, 37°C)
kcat/KM: 0.028 mM-1 s-1 for L-Tyr (wild-type, pH 8.5, 37°C); 0.18 mM-1 s-1 for L-Phe (mutant F134H, pH 8.5, 37°C); 0.31 mM-1 s-1 for L-Tyr (mutant F134H, pH 8.5, 37°C); 5.56 mM-1 s-1 for L-Tyr (pH 8.5, 37°C); 7.88 mM-1 s-1 for L-Phe (pH 8.5, 37°C); 8.4 mM-1 s-1 for L-Phe (mutant F134H, pH 8.5, 37°C); 63.9 mM-1 s-1 for L-Phe (wild-type, pH 8.5, 37°C); 70.8 mM-1 s-1 for L-Phe (wild-type, pH 8.5, 37°C)
Source tissue: shell; shoot (in shoot and branch shoot, mainly localized to sclerenchymal cells); shoot (in shoot and branch shoot, mainly loclaized to sclerenchymal cells)
Variants: F133H (decrease in ration kcat/KM value); F134H (decrease in ratio kcat/KM value)
Subunits: tetramer (4 * 75711, calculated); tetramer (4 * 76950, calculated, 4 * 76000, SDS-PAGE); tetramer (4 * 76975, calculated, 4 * 76000, SDS-PAGE)
Molecular weight: 75711 Da (4 * 75711, calculated); 76000 Da (4 * 76950, calculated, 4 * 76000, SDS-PAGE); 76000 Da (4 * 76975, calculated, 4 * 76000, SDS-PAGE); 76950 Da (4 * 76950, calculated, 4 * 76000, SDS-PAGE); 76975 Da (4 * 76975, calculated, 4 * 76000, SDS-PAGE); 290000 Da (gel filtration); 320000 Da (gel filtration); 330000 Da (gel filtration)
pH optimum: 8; 9
Temperature optimum: 50 °C; 60 °C
pI: 5.9 (calculated)
Cloning: expression in Escherichia coli
Names used: PAL2; PAL4

Abdullahil Baque, M.; Lee, E.J.; Paek, K.Y. Medium salt strength induced changes in growth, physiology and secondary metabolite content in adventitious roots of Morinda citrifolia: the role of antioxidant enzymes and phenylalanine ammonia lyase (2010), Plant Cell Rep., 29, 685-694.
Organisms: Morinda citrifolia
Function: physiological function (during culture of Morinda citrifolia adventitious roots in different strength, i.e. 0.25, 0.50, 0.75, 1.0, 1.5 and 2.0 of Murashige and Skoog medium supplemented with 5 mg/l indole butyric acid and 30 g/l sucrose, phenylalanine ammonia lyase activity shows a positive correlation in relation to salt strength that leads to an increase in phenol biosynthesis in expense of anthraquinone formation. With the increasing salt strength, root growth and anthraquinone accumulation decrease significantly)
Source tissue: root (cultured Morinda citrifolia adventitious roots in different strength, i.e. 0.25, 0.50, 0.75, 1.0, 1.5 and 2.0 of Murashige and Skoog medium supplemented with 5 mg/l indole butyric acid and 30 g/l sucrose)
Application: agriculture (during culture of Morinda citrifolia adventitious roots in different strength, i.e. 0.25, 0.50, 0.75, 1.0, 1.5 and 2.0 of Murashige and Skoog medium supplemented with 5 mg/l indole butyric acid and 30 g/l sucrose, phenylalanine ammonia lyase activity shows a positive correlation in relation to salt strength that leads to an increase in phenol biosynthesis in expense of anthraquinone formation. With the increasing salt strength, root growth and anthraquinone accumulation decrease significantly)

Pombo, M.A.; Martinez, G.A.; Civello, P.M. Cloning of FaPAL6 gene from strawberry fruit and characterization of its expression and enzymatic activity in two cultivars with different anthocyanin accumulation (2011), Plant Sci., 181, 111-118.
Organisms: Fragaria x ananassa
Protein: PAL6 (F8RL28) (cv. Camarosa and Toyonoka)
Expression: mRNA level of isoform PAL6 is higher in cultivar Camarosa than in cultivar Toyonoka
Source tissue: fruit (expression of isoform PAL6 is fruit-specific, and increases during fruit ripening in both cultivars along with anthocyanin accumulation. PAL enzyme activity increases at similar rates in both cultivars at early ripening stages, but at the end of ripening PAL activity diminishes in cultivar Toyonoka while it rises markedly in cultivar Camarosa. PAL activity is higher in internal fruit tissue, showing no correlation with anthocyanin level of the same section in both cultivars. The higher FaPAL6 expression and activity detected in Camarosa may be associated to the enhanced anthocyanin accumulation found in this cultivar)
Subunits: x * 78139, calculated
Molecular weight: 78139 Da (x * 78139, calculated)
pI: 6.1 (calculated)
Application: agriculture (expression of isoform PAL6 is fruit-specific, and increases during fruit ripening in both cultivars along with anthocyanin accumulation. PAL enzyme activity increases at similar rates in both cultivars at early ripening stages, but at the end of ripening PAL activity diminishes in cultivar Toyonoka while it rises markedly in cultivar Camarosa. PAL activity is higher in internal fruit tissue, showing no correlation with anthocyanin level of the same section in both cultivars. The higher FaPAL6 expression and activity detected in Camarosa may be associated to the enhanced anthocyanin accumulation found in this cultivar)
Names used: PAL6

Bartsch, S.; Bornscheuer, U. Mutational analysis of phenylalanine ammonia lyase to improve reactions rates for various substrates (2010), Protein Eng. Des. Sel., 23, 929-933.
Organisms: Petroselinum crispum
Substrates and products: (2E)-4-amino-cinnamic acid + NH3 <=> 4-amino-L-phenylalanine (poor substrate); (2E)-4-fluoro-cinnamic acid + NH3 <=> 4-fluoro-L-phenylalanine; (2E)-4-formyl-cinnamic acid + NH3 <=> 4-formyl-L-phenylalanine; (2E)-4-hydroxycinnamate + NH3 <=> L-tyrosine; (2E)-4-methyl-cinnamic acid + NH3 <=> 4-methyl-L-phenylalanine; (2E)-4-nitro-cinnamic acid + NH3 <=> 4-nitro-L-phenylalanine; (2E)-4-trifluoromethyl-cinnamic acid + NH3 <=> 4-trifluoromethyl-L-phenylalanine (poor substrate); (E)-cinnamate + NH3 <=> L-phenylalanine; 4-fluoro-L-phenylalanine <=> 4-fluoro-(E)-cinnamate + NH3; 4-nitro-L-phenylalanine <=> 4-nitro-(E)-cinnamate + NH3; 4-trifluoromethyl-L-phenylalanine <=> 4-trifluoromethyl-(E)-cinnamate + NH3; L-phenylalanine <=> (E)-cinnamate + NH3; L-tyrosine <=> (2E)-4-hydroxycinnamate + NH3 (poor substrate)
KM: 0.1 mM for (2E)-4-methyl-cinnamic acid (mutant F137V, pH 10, 30°C); 0.1 mM for (2E)-4-formyl-cinnamic acid (mutant F137V, pH 10, 30°C); 0.2 mM for (E)-cinnamate (mutant F137V, pH 10, 30°C); 0.2 mM for (E)-cinnamate (wild-type, pH 10, 30°C); 0.3 mM for (2E)-4-fluoro-cinnamic acid (wild-type, pH 10, 30°C); 0.4 mM for 4-fluoro-L-phenylalanine (mutant F137V, pH 10, 30°C); 0.4 mM for L-tyrosine (wild-type, pH 10, 30°C); 0.4 mM for 4-fluoro-L-phenylalanine (wild-type, pH 10, 30°C); 0.4 mM for (2E)-4-formyl-cinnamic acid (wild-type, pH 10, 30°C); 0.5 mM for L-phenylalanine (mutant F137V, pH 10, 30°C); 0.5 mM for (2E)-4-methyl-cinnamic acid (wild-type, pH 10, 30°C); 0.6 mM for L-phenylalanine (wild-type, pH 10, 30°C); 0.7 mM for (2E)-4-fluoro-cinnamic acid (mutant F137V, pH 10, 30°C); 2 mM for 4-nitro-L-phenylalanine (wild-type, pH 10, 30°C); 2.2 mM for 4-nitro-L-phenylalanine (mutant F137V, pH 10, 30°C); 2.5 mM for 4-trifluoromethyl-L-phenylalanine (mutant F137V, pH 10, 30°C); 2.8 mM for (2E)-4-nitro-cinnamic acid (wild-type, pH 10, 30°C); 3.1 mM for 4-trifluoromethyl-L-phenylalanine (wild-type, pH 10, 30°C); 4.2 mM for (2E)-4-nitro-cinnamic acid (mutant F137V, pH 10, 30°C); 5.9 mM for (2E)-4-hydroxycinnamate (mutant F137V, pH 10, 30°C); 12.6 mM for (2E)-4-hydroxycinnamate (wild-type, pH 10, 30°C)
Variants: F137I (increased activity in the amination of p-nitro-cinnamic acid); F137T (increased activity in the amination of p-nitro-cinnamic acid); F137V (increased activity in the amination of p-nitro-cinnamic acid)
pH optimum: 10 (assay at)
Temperature optimum: 30 °C (assay at)

Chakraborty, B.; Som, R. Time-course accumulation of phenylalanine ammonia lyase, tyrosine ammonia lyase and polyphenol oxidase triggered by Glomerella cingulata in tea varieties (2010), Res. J. Pharm. Biol. Chem. Sci., 1, 524-535.
Organisms: Camellia sinensis, Camellia sinensis O. Kuntze
Function: physiological function (PAL activity is significantly higher in the tissues infected by Glomerella cingulata than in corresponding control and reaches its peak 24 hours after inoculation in the resistant varieties. Defense enzymes PAL, tyrosine ammonia-lyase and polyphenol oxidase prevent the infection by Glomerella cingulata in the resistant tea varieties, in a sequential manner. PAL is induced first, followed by tyrosine ammonia-lyase and than polyphenol oxidase, during biotic stress induced by Glomerella cingulata in tea plants) [Camellia sinensis]
Application: agriculture (PAL activity is significantly higher in the tissues infected by Glomerella cingulata than in corresponding control and reaches its peak 24 hours after inoculation in the resistant varieties. Defense enzymes PAL, tyrosine ammonia-lyase and polyphenol oxidase prevent the infection by Glomerella cingulata in the resistant tea varieties, in a sequential manner. PAL is induced first, followed by tyrosine ammonia-lyase and than polyphenol oxidase, during biotic stress induced by Glomerella cingulata in tea plants) [Camellia sinensis]
Names used: PAL [Camellia sinensis]

Ates, S.; Dogan, N. Properties of immobilized phenylalanine ammonia lyase and investigation of its use for the prediagnosis of phenylketonuria (2010), Turk. J. Biochem., 35, 58-62.
Organisms: Rhodotorula glutinis
Substrates and products: L-Phe -> (E)-cinnamate + NH3
KM: 14.2 mM for L-Phe (free enzyme, pH 8.7, 30°C); 64.9 mM for L-Phe (immobilized enzyme, pH 8.7, 30°C)
Specific activity: 0.14 µmol/min/mg (immobilized enzyme, pH 8.7, 30°C); 0.39 µmol/min/mg (free enzyme, pH 8.7, 30°C)
Source tissue: commercial preparation
Application: analysis (immobilization of phenylalanine ammonia-lyase into gelatin on polyester films to determine phenylalanine in urine for the prediagnosis of phenylketonuria. Immobilized enzyme retaines 100% apparent activity after 30 days and as much as 75% of activity is retained after 2 months. The method is sufficiently sensitive to determine the phenylalanine concentration in phenylketonuric infants' urine)

Jaliani, H.Z.; Farajnia, S.; Mohammadi, S.A.; Barzegar, A.; Talebi, S. Engineering and kinetic stabilization of the therapeutic enzyme Anabeana variabilis phenylalanine ammonia lyase (2013), Appl. Biochem. Biotechnol., 171, 1805-1818.
Organisms: Trichormus variabilis
Protein: Ava_3988 (Q3M5Z3)
Substrates and products: L-phenylalanine -> (E)-cinnamate + NH3
KM: 0.06 mM for L-phenylalanine (wild-type, pH and temperature not specified in the publication); 0.08 mM for L-phenylalanine (mutant Q292C/C565S, pH and temperature not specified in the publication)
kcat: 3.9 s-1 for L-phenylalanine (mutant Q292C/C565S, pH and temperature not specified in the publication); 4.2 s-1 for L-phenylalanine (wild-type, pH and temperature not specified in the publication)
kcat/KM: 49 mM-1 s-1 for L-phenylalanine (mutant Q292C/C565S, pH and temperature not specified in the publication); 70 mM-1 s-1 for L-phenylalanine (wild-type, pH and temperature not specified in the publication)
Specific activity: 1.2 µmol/min/mg (wild-type, pH and temperature not specified in the publication); 1.8 µmol/min/mg (mutant Q292C/C565S, pH and temperature not specified in the publication)
Variants: Q292C/C565S (Km and kcat similar to wild-type, specific activity increased in mutant compared to wild-type, T1/2 increased in mutant compared to wild-type)
Molecular weight: 62500 Da (SDS-PAGE)
pH range: 7.5-8.5 (highest activity of wild-type and mutant enzyme)
Thermal stability: 62 °C (T1/2 at 62°C: 29 h (wild-type), 44 h (mutant Q292C/C565S))
Cloning: expressed in Escherichia coli as a His-tagged fusion protein
Purification: using Ni-NTA chromatography
Names used: AvPAL; phenylalanine ammonia lyase

Lovelock, S.; Turner, N. Bacterial Anabaena variabilis phenylalanine ammonia lyase: A biocatalyst with broad substrate specificity (2014), Bioorg. Med. Chem., 22, 5555-5557.
Organisms: Trichormus variabilis
Protein: Ava_3988 (Q3M5Z3)
Substrates and products: (2S)-2-amino-3-(3-fluorophenyl)propanoic acid <=> (2E)-3-(3-fluorophenyl)prop-2-enoic acid + NH3; (2S)-2-amino-3-(3-hydroxyphenyl)propanoic acid <=> (2E)-3-(3-hydroxyphenyl)prop-2-enoic acid + NH3; (2S)-2-amino-3-(4-fluorophenyl)propanoic acid <=> (2E)-3-(4-fluorophenyl)prop-2-enoic acid + NH3; (2S)-2-amino-3-(4-nitrophenyl)propanoic acid <=> (2E)-3-(4-nitrophenyl)prop-2-enoic acid + NH3; (2S)-2-amino-3-(pyridin-3-yl)propanoic acid <=> (2E)-3-(pyridin-3-yl)prop-2-enoic acid + NH3; (2S)-2-amino-3-(pyridin-4-yl)propanoic acid <=> (2E)-3-(pyridin-4-yl)prop-2-enoic acid + NH3; (2S)-2-amino-3-phenylpropanoic acid <=> (2E)-3-phenylprop-2-enoic acid + NH3; (2S)-2-amino-3-[4-(trifluoromethyl)phenyl]propanoic acid <=> (2E)-3-[4-(trifluoromethyl)phenyl]prop-2-enoic acid + NH3
KM: 0.03 mM for (2E)-3-phenylprop-2-enoic acid (pH 8.3, 30°C); 0.07 mM for (2E)-3-(3-fluorophenyl)prop-2-enoic acid (pH 8.3, 30°C); 0.12 mM for (2E)-3-(4-fluorophenyl)prop-2-enoic acid (pH 8.3, 30°C); 0.23 mM for (2S)-2-amino-3-(4-nitrophenyl)propanoic acid (pH 8.3, 30°C); 0.29 mM for (2S)-2-amino-3-phenylpropanoic acid (pH 8.3, 30°C); 0.38 mM for (2E)-3-(pyridin-4-yl)prop-2-enoic acid (pH 8.3, 30°C); 0.39 mM for (2E)-3-(pyridin-3-yl)prop-2-enoic acid (pH 8.3, 30°C); 0.48 mM for (2S)-2-amino-3-(pyridin-4-yl)propanoic acid (pH 8.3, 30°C); 0.56 mM for (2S)-2-amino-3-(4-fluorophenyl)propanoic acid (pH 8.3, 30°C); 0.66 mM for (2E)-3-(4-nitrophenyl)prop-2-enoic acid (pH 8.3, 30°C); 0.75 mM for (2S)-2-amino-3-(3-fluorophenyl)propanoic acid (pH 8.3, 30°C); 1.05 mM for (2S)-2-amino-3-[4-(trifluoromethyl)phenyl]propanoic acid (pH 8.3, 30°C); 1.11 mM for (2S)-2-amino-3-(3-hydroxyphenyl)propanoic acid (pH 8.3, 30°C); 1.51 mM for (2E)-3-[4-(trifluoromethyl)phenyl]prop-2-enoic acid (pH 8.3, 30°C); 3.3 mM for (2E)-3-(3-hydroxyphenyl)prop-2-enoic acid (pH 8.3, 30°C); 3.39 mM for (2S)-2-amino-3-(pyridin-3-yl)propanoic acid (pH 8.3, 30°C)
kcat: 0.03 s-1 for (2E)-3-phenylprop-2-enoic acid (pH 8.3, 30°C); 0.08 s-1 for (2E)-3-(3-fluorophenyl)prop-2-enoic acid (pH 8.3, 30°C); 0.09 s-1 for (2E)-3-(4-fluorophenyl)prop-2-enoic acid (pH 8.3, 30°C); 0.14 s-1 for (2E)-3-(pyridin-3-yl)prop-2-enoic acid (pH 8.3, 30°C); 0.49 s-1 for (2S)-2-amino-3-phenylpropanoic acid (pH 8.3, 30°C); 0.61 s-1 for (2E)-3-(3-hydroxyphenyl)prop-2-enoic acid (pH 8.3, 30°C); 0.61 s-1 for (2S)-2-amino-3-(pyridin-4-yl)propanoic acid (pH 8.3, 30°C); 0.82 s-1 for (2S)-2-amino-3-[4-(trifluoromethyl)phenyl]propanoic acid (pH 8.3, 30°C); 0.89 s-1 for (2S)-2-amino-3-(3-hydroxyphenyl)propanoic acid (pH 8.3, 30°C); 0.91 s-1 for (2S)-2-amino-3-(pyridin-3-yl)propanoic acid (pH 8.3, 30°C); 1.06 s-1 for (2S)-2-amino-3-(4-fluorophenyl)propanoic acid (pH 8.3, 30°C); 1.06 s-1 for (2E)-3-(pyridin-4-yl)prop-2-enoic acid (pH 8.3, 30°C); 1.08 s-1 for (2S)-2-amino-3-(4-nitrophenyl)propanoic acid (pH 8.3, 30°C); 1.1 s-1 for (2S)-2-amino-3-(3-fluorophenyl)propanoic acid (pH 8.3, 30°C); 3.14 s-1 for (2E)-3-[4-(trifluoromethyl)phenyl]prop-2-enoic acid (pH 8.3, 30°C); 3.81 s-1 for (2E)-3-(4-nitrophenyl)prop-2-enoic acid (pH 8.3, 30°C)
kcat/KM: 0.27 mM-1 s-1 for (2S)-2-amino-3-(pyridin-3-yl)propanoic acid (pH 8.3, 30°C); 0.78 mM-1 s-1 for (2S)-2-amino-3-[4-(trifluoromethyl)phenyl]propanoic acid (pH 8.3, 30°C); 0.8 mM-1 s-1 for (2S)-2-amino-3-(3-hydroxyphenyl)propanoic acid (pH 8.3, 30°C); 1.27 mM-1 s-1 for (2S)-2-amino-3-(pyridin-4-yl)propanoic acid (pH 8.3, 30°C); 1.47 mM-1 s-1 for (2S)-2-amino-3-(3-fluorophenyl)propanoic acid (pH 8.3, 30°C); 1.69 mM-1 s-1 for (2S)-2-amino-3-phenylpropanoic acid (pH 8.3, 30°C); 1.89 mM-1 s-1 for (2S)-2-amino-3-(4-fluorophenyl)propanoic acid (pH 8.3, 30°C); 4.7 mM-1 s-1 for (2S)-2-amino-3-(4-nitrophenyl)propanoic acid (pH 8.3, 30°C)
Cloning: expressed in Escherichia coli as a His-tagged fusion protein
Purification: using Ni-NTA chromatography
Names used: AvPAL

Zhu, L.; Cui, W.; Fang, Y.; Liu, Y.; Gao, X.; Zhou, Z. Cloning, expression and characterization of phenylalanine ammonia-lyase from Rhodotorula glutinis (2013), Biotechnol. Lett., 35, 751-756.
Organisms: Rhodotorula glutinis
Substrates and products: L-phenylalanine -> (E)-cinnamate + NH3; enzyme shows a higher affinity towards substrate L-tyrosine compared to L-phenylalanine
Inhibitors (-): Co2+ (strong inhibition); Cu2+ (60% inhibition); Fe3+ (60% inhibition); Mn2+ (strong inhibition); Zn2+ (60% inhibition)
KM: 1.34 mM for L-phenylalanine (pH 8, 40°C)
kcat: 25.7 s-1 for L-phenylalanine (pH 8, 40°C)
kcat/KM: 19200 mM-1 s-1 for L-phenylalanine (pH 8, 40°C)
Subunits: homotetramer (SDS-PAGE, 4 * 75500)
Molecular weight: 75500 Da (calculated from cDNA); 309000 Da (gel filtration)
pH optimum: 8 (assay at)
pH range: 8-9 (optimal activity)
Temperature optimum: 40 °C (assay at); 50 °C
pH stability: 6-10; 11 (enzyme retains 85% activity)
Thermal stability: 50 °C (80% activity after 1h)
Cloning: expressed in Escherichia coli
Purification: using ammonium sulfate precipitation, anion-exchange, and gel filtration chromatography
Names used: RgPAL

Quinn, A.J.; Pickup, M.J.; DCunha, G.B. Enzyme activity evaluation of organic solvent-treated phenylalanine ammonia lyase (2012), Biotechnol. Prog., 27, 1554-1560.
Organisms: Rhodotorula glutinis
Substrates and products: L-Phe <=> (E)-cinnamate + NH3; L-phenylalanine methyl ester <=> ?; among the water miscible solvents, ethanol treated and methanol treated enzymes supported maximum PAL forward and reverse activities, respectively. In the water immiscible solvents category, heptane-treated enzyme exhibits maximal activity for both PAL forward and reverse reactions
Inhibitors (-): acetone; Benzene; butanol
Specific activity: 4.23 µmol/min/mg (forward activity, substrate: L-phenylalanine methyl ester, pH 8.8, 30°C); 4.67 µmol/min/mg (forward activity, substrate: L-Phe, pH 8.8, 30°C); 119 µmol/min/mg (forward activity, substrate: L-phenylalanine methyl ester, pH 9, 30°C); 145 µmol/min/mg (forward activity, substrate: L-Phe, pH 9, 30°C)
pH optimum: 8.8 (forward reaction); 9 (reverse reaction)
Temperature optimum: 30 °C (assay at)
Names used: PAL

Goldson-Barnaby, A.; Scaman, C.H. Purification and characterization of phenylalanine ammonia lyase from Trichosporon cutaneum (2013), Enzyme Res., 2013, 670702.
Organisms: Cutaneotrichosporon cutaneum
Substrates and products: L-phenylalanine -> (E)-cinnamate + NH3; L-tyrosine -> ?
KM: 0.9 mM for L-tyrosine (pH 8.5, 37°C, Vmax: 0.82 microM/min, trial 3); 2 mM for L-tyrosine (pH 8.5, 37°C, Vmax: 1 microM/min, trial 2); 2.4 mM for L-tyrosine (pH 8.5, 37°C, Vmax: 0.2 microM/min, trial 1); 4.2 mM for L-phenylalanine (pH 8.5, 37°C, Vmax: 7.2 microM/min, trial 3); 5 mM for L-phenylalanine (pH 8.5, 37°C, Vmax: 1.3 microM/min, trial 1); 5.7 mM for L-phenylalanine (pH 8.5, 37°C, Vmax: 4.7 microM/min, trial 2)
Molecular weight: 79000 Da (SDS-PAGE)
pH range: 8-8.5
Temperature optimum: 32 °C
Purification: anion exchange chromatography give a purification fold of 50 with 20% yield
Names used: TcPAL

Wakabayashi, K.; Soga, K.; Hoson, T. Phenylalanine ammonia-lyase and cell wall peroxidase are cooperatively involved in the extensive formation of ferulate network in cell walls of developing rice shoots (2012), J. Plant Physiol., 169, 262-267.
Organisms: Oryza sativa
Substrates and products: L-phenylalanine -> (E)-cinnamate + NH3
Function: physiological function (increases in PAL and CW-PRX activities are cooperatively involved in the formation of ferulate network in cell walls of rice shoots)
Source tissue: caryopsis
pH optimum: 8.8 (assay at)
Temperature optimum: 37 °C (assay at)
Names used: PAL

Wang, X.H.; Gong, M.; Tang, L.; Zheng, S.; Lou, J.D.; Ou, L.; Gomes-Laranjo, J.; Zhang, C. Cloning, bioinformatics and the enzyme activity analyses of a phenylalanine ammonia-lyase gene involved in dragons blood biosynthesis in Dracaena cambodiana (2013), Mol. Biol. Rep., 40, 97-107.
Organisms: Dracaena cambodiana
Source tissue: leaf; seedling; stem
Molecular weight: 16180 Da (calculated from cDNA)
Cloning: expressed in Escherichia coli
Names used: DcPAL1

Zhang, X.; Gou, M.; Liu, C.J. Arabidopsis Kelch repeat F-box proteins regulate phenylpropanoid biosynthesis via controlling the turnover of phenylalanine ammonia-lyase (2013), Plant Cell, 25, 4994-5010.
Organisms: Arabidopsis thaliana
Protein: PAL1 (P35510), PAL2 (P45724), PAL3 (P45725), PAL4 (Q9SS45)
Natural substrates and products: Arabidopsis thaliana Kelch repeat F-box (KFB) proteins KFB01, KFB20, and KFB50 physically interact with four PAL isozymes (PAL1, PAL2, PAL3, PAL4) as shown in a yeast-two-hybrid system and tandem affinity protein purification-mass spectrometry; Arabidopsis thaliana Kelch repeat F-box (KFB) proteins KFB01, KFB20, and KFB50 physically interact with four PAL isozymes (PAL1, PAL2, PAL3, PAL4) as shown in a yeast-two-hybrid system and tandem affinity protein purificationmass spectrometry
Function: physiological function (Arabidopsis KFB proteins physically interact with and mediate the proteolytic turnover of four PAL isozymes (PAL1, PAL2, PAL3, PAL4))
Localisation: cytosol
Names used: PAL1; PAL2; PAL3; PAL4

Cui, J.; Cui, L.; Zhang, S.; Zhang, Y.; Su, Z.; Ma, G. Hybrid magnetic cross-linked enzyme aggregates of phenylalanine ammonia lyase from Rhodotorula glutinis (2014), PLoS ONE, 9, 835-844.
Organisms: Rhodotorula glutinis
Substrates and products: L-phenylalanine -> (E)-cinnamate + NH3
pH optimum: 8.8 (assay at)
Temperature optimum: 30 °C (assay at)
Application: biotechnology (compared to the free enzyme, the PAL-CLEA exhibit increased stability of the enzyme against various deactivating conditions such as pH, temperature, denaturants, and organic solvents and show higher storage stability than its soluble counterpart. Additionally, PAL-CLEAs can be recycled at least for 12 consecutive batch reactions without dramatic activity loss, increases the commercial potential of PAL for synthesis of L-phenylalanine)
Names used: PAL-CLEA (cross-linked enzyme aggregates of phenylalanine ammonia lyase)

Kovacs, K.; Banoczi, G.; Varga, A.; Szabo, I.; Holczinger, A.; Hornyanszky, G.; Zagyva, I.; Paizs, C.; Vertessy, B.G.; Poppe, L. Expression and properties of the highly alkalophilic phenylalanine ammonia-lyase of thermophilic Rubrobacter xylanophilus (2014), PLoS ONE, 9, e85943.
Organisms: Rubrobacter xylanophilus
Substrates and products: L-phenylalanine -> (E)-cinnamate + NH3
Variants: S153A (mutant shows no activity)
pH optimum: 8.5 (local maximum); 11.5 (global maximum)
Temperature optimum: 25 °C (assay at)
Cloning: expressed in Escherichia coli
Purification: using Ni-NTA chromatography
Names used: RxPAL

Jan, S.; Parween, T.; Siddiqi, T.O.; Mahmooduzzafar, T.O. Enhancement in furanocoumarin content and phenylalanine ammonia lyase activity in developing seedlings of Psoralea corylifolia L. in response to gamma irradiation of seeds (2012), Radiat. Environ. Biophys., 51, 341-347.
Organisms: Cullen corylifolium
Substrates and products: L-phenylalanine -> (E)-cinnamate + NH3
Specific activity: PAL activity in developing seedlings of Psoralea corylifolia L. is enhanced over two generations in response to gamma irradiation of seeds
Source tissue: leaf
pH optimum: 8 (assay at)
Temperature optimum: 30 °C (assay at)
Names used: PAL

Flores, G.; de la Pena Moreno, F.; Blanch, G.P.; del Castillo, M.L. Phenylalanine ammonia-lyase, flavanone 3beta-hydroxylase and flavonol synthase enzyme activity by a new in vitro assay method in berry fruits (2014), Food Chem., 153, 130-133 .
Organisms: Fragaria x ananassa, Ribes nigrum, Ribes rubrum, Rubus plicatus
Substrates and products: L-phenylalanine -> (E)-cinnamate + NH3 [Rubus plicatus, Fragaria x ananassa, Ribes nigrum, Ribes rubrum]
Source tissue: fruit [Rubus plicatus, Fragaria x ananassa, Ribes nigrum, Ribes rubrum]
pH optimum: 7.3 (assay at) [Rubus plicatus, Fragaria x ananassa, Ribes nigrum, Ribes rubrum]
Temperature optimum: 30 °C (assay at) [Rubus plicatus, Fragaria x ananassa, Ribes nigrum, Ribes rubrum]
Application: analysis (an HPLC method for the determination of phenylalanine ammonia-lyase, flavanone 3-hydroxylase and flavonol synthase enzyme activity is proposed. This method is based on the determination of the compounds produced and consumed on the enzymatic reaction in just one chromatographic analysis. Optimisation of the method consideres kinetic studies to establish the incubation time to perform the assay. The method is an approach to measure the activities of the three enzymes simultaneously increasing the rapidity, selectivity and sensitivity over other methods) [Rubus plicatus, Fragaria x ananassa, Ribes nigrum, Ribes rubrum]
Names used: PAL [Rubus plicatus, Fragaria x ananassa, Ribes nigrum, Ribes rubrum]

Phimchan, P.; Chanthai, S.; Bosland, P.W.; Techawongstien, S. Enzymatic changes in phenylalanine ammonia-lyase, cinnamic-4-hydroxylase, capsaicin synthase, and peroxidase activities in capsicum under drought stress (2014), J. Agric. Food Chem., 62, 7057-7062 .
Organisms: Capsicum annuum
Protein: cultivar Yuyi, Keenoo-Pama, and Huay-Siiton
Substrates and products: L-phenylalanine -> trans-cinnamate + NH3
Function: metabolism (the enzyme is involved in the capsaicinoid biosynthesis pathway. For both control and drought-stressed plants, the activities differed significantly among cultivars. Enzyme activity is significantly increased for all of the cultivars under drought stress. Changes under drought stress show a complete association with capsaicinoids, in all cultivars)
Source tissue: fruit

Park, N.; Xu, H.; Arasu, M.; Al-Dhabi, N.; Park, S. Subcellular localization studies of three phenylalanine ammonia-lyases and cinnamate 4-hydroxylase from Scutellaria Baicalensis using GFP fusion proteins (2015), OnLine J. Biol. Sci., 15, 70-73 .
Organisms: Scutellaria baicalensis
Protein: PAL (E2F4D5), PAL1 (E2F4D6), PAL2 (E2F4D7)
Function: metabolism (key enzymes in the phenylpropanoid pathway for the synthesis of flavones)
Localisation: cytosol; endoplasmic reticulum
Names used: PAL1

Parmeggiani, F.; Lovelock, S.L.; Weise, N.J.; Ahmed, S.T.; Turner, N.J. Synthesis of D- and L-phenylalanine derivatives by phenylalanine ammonia lyases a multienzymatic cascade process (2015), Angew. Chem. Int. Ed. Engl., 54, 4608-4611 .
Organisms: Trichormus variabilis
Protein: Ava_3988 (Q3M5Z3)
Substrates and products: 4-nitro-trans-cinnamate + NH3 -> 4-nitro-D-phenylalanine; 4-nitro-trans-cinnamate + NH3 -> 4-nitro-L-phenylalanine; L-phenylalanine -> trans-cinnamate + NH3
Variants: A88Q (the mutant enzyme produces 4-nitro-D-phenylalanine at a rate 2.82fold faster compared to the wild-type enzyme); H359K (the mutant enzyme produces 4-nitro-D-phenylalanine at a rate 3.34fold faster compared to the wild-type enzyme); H359Y (the mutant enzyme produces 4-nitro-D-phenylalanine at a rate 3.52fold faster compared to the wild-type enzyme); S263A (the mutant enzyme produces 4-nitro-D-phenylalanine at a rate 2.47fold faster compared to the wild-type enzyme); S456P (the mutant enzyme produces 4-nitro-D-phenylalanine at a rate 3.05fold faster compared to the wild-type enzyme)
pH optimum: 9.6 (assay at)
Temperature optimum: 37 °C (assay at)
Application: synthesis (synthesis of substituted D-phenylalanines in high yield and excellent optical purity, starting from inexpensive cinnamic acids, is achieved with a one-pot approach by coupling phenylalanine ammonia lyase amination with a chemoenzymatic deracemization (based on stereoselective oxidation and nonselective reduction). A simple high-throughput solid-phase screening method is developed to identify phenylalanine ammonia lyases with higher rates of formation of non-natural D-phenylalanines. The best variants are exploited in the chemoenzymatic cascade, thus increasing the yield and enantiomeric excess value of the D-configured product)

Zang, Y.; Jiang, T.; Cong, Y.; Zheng, Z.; Ouyang, J. Molecular characterization of a recombinant Zea mays phenylalanine ammonia-lyase (ZmPAL2) and its application in trans-cinnamic acid production from L-phenylalanine (2015), Appl. Biochem. Biotechnol., 176, 924-937 .
Organisms: Zea mays
Protein: PAL (C0HJ40)
Substrates and products: L-phenylalanine -> trans-cinnamate + NH3 (the recombinant ZmPAL2 exhibits a high phenylalanine ammonia-lyase activity (7.14 U/mg) and a weak tyrosine ammonia-lyase activity)
Metals and ions: Ba2+ (1 mM, weak enhancement of activity); Ca2+ (1 mM, weak enhancement of activity)
Inhibitors (-): Co2+ (1 mM, 17% loss of activity); Cu2+ (1 mM, 51% loss of activity); K+ (1 mM, 1% loss of activity); Mn2+ (1 mM, 21% loss of activity); Na+ (1 mM, 3% loss of activity); trans-cinnamate (product inhibition, 1.4 mM, about 40% loss of activity); Zn2+ (1 mM, 70% loss of activity)
KM: 2.494 mM for L-phenylalanine (pH 9.0, 55°C)
Specific activity: 7.14 µmol/min/mg (pH 9.0, 55°C)
Function: metabolism (the enzyme has crucial role in secondary phenylpropanoid metabolism of plants)
Subunits: x * 80000, SDS-PAGE
Molecular weight: 80000 Da (SDS-PAGE)
pH optimum: 9
pH range: 7.5-10 (pH 7.5: about 40% of maximal activity, pH 10.0: about 75% of maximal activity)
Temperature optimum: 55 °C
Temperature range: 35-70 °C (35°C: about 50% of maximal activity, 70°C: about 75% of maximal activity)
Thermal stability: 60 °C (6 h, about 50% loss of activity)
Cloning: expressed in Escherichia coli BL21 (DE3)
Application: synthesis (the recombinant ZmPAL2 is a good candidate for the production of trans-cinnamic acid. The recombinant ZmPAL2 can effectively catalyze L-phenylalanine to trans-cinnamic acid, and the trans-cinnamic acid concentration can reach up to 5 g/l)
Names used: ZmPAL2